Moore2023 - Gloeocapsopsis dulcis model  (BioModels MODEL2303050001): Lysine biosynthesis
Organism: Gloeocapsopsis dulcis
14 reactions.
The model assigns no subsystems; reactions are grouped by the KEGG pathway of their KEGG reaction, so a group may be only a fragment of its pathway.

reaction | equation | compartment | EC | gene rule | PMID
rxn01301_c0: L-Homoserine:NAD+ oxidoreductase | NAD + L-Homoserine ⇌ NADH + H+ + L-Aspartate4-semialdehyde | cytosol | 1.1.1.3 | - | -
rxn01302_c0: L-Homoserine:NADP+ oxidoreductase | NADP + L-Homoserine ⇌ NADPH + H+ + L-Aspartate4-semialdehyde | cytosol | 1.1.1.3 | - | -
rxn40037_-_c0_c0: L-aspartate-4-semialdehyde hydro-lyase [adding pyruvate and cyclizing; (2S,4S)-4-hydroxy-2,3,4,5-tetrahydrodipicolinate-forming] | Pyruvate + L-Aspartate4-semialdehyde ⇌ H2O + H+ + (2S,4S)-4-Hydroxy-2,3,4,5-tetrahydrodipicolinate | cytosol | 4.3.3.7 | - | -
rxn39452_-_c0_c0: 2,3,4,5-tetrahydrodipicolinate:NADP+ 4-oxidoreductase | H2O + NADP + tetrahydrodipicolinate ⇌ NADPH + H+ + (2S,4S)-4-Hydroxy-2,3,4,5-tetrahydrodipicolinate | cytosol | - | - | -
rxn39451_-_c0_c0: 2,3,4,5-tetrahydrodipicolinate:NAD+ 4-oxidoreductase | H2O + NAD + tetrahydrodipicolinate ⇌ NADH + H+ + (2S,4S)-4-Hydroxy-2,3,4,5-tetrahydrodipicolinate | cytosol | 1.17.1.8 | - | -
rxn01974_c0: LL-2,6-Diaminoheptanedioate 2-epimerase | LL-2,6-Diaminopimelate ⇌ meso-2,6-Diaminopimelate | cytosol | 5.1.1.7 | - | -
rxn02011_c0: UDP-N-acetylmuramoyl-L-alanyl-D-glutamate:(L)-meso-2,6-diaminoheptanedioate gamma-ligase (ADP-forming) | ATP + meso-2,6-Diaminopimelate + UDP-N-acetylmuramoyl-L-alanyl-D-glutamate → ADP + Phosphate + H+ + UDP-N-acetylmuramoyl-L-alanyl-D-gamma-glutamyl-meso-2-6-diaminopimelate | cytosol | 6.3.2.13 | - | -
rxn03164_c0: UDP-N-acetylmuramoyl-L-alanyl-D-glutamyl-meso-2,6-diaminoheptanedioate:D-alanyl-D-alanine ligase(ADP-forming) | ATP + Ala-Ala + UDP-N-acetylmuramoyl-L-alanyl-D-gamma-glutamyl-meso-2-6-diaminopimelate → ADP + Phosphate + H+ + UDP-N-acetylmuramoyl-L-alanyl-D-glutamyl-6-carboxy-L-lysyl-D-alanyl- D-alanine | cytosol | 6.3.2.10, 6.3.2.15 | - | -
rxn00313_c0: meso-2,6-diaminoheptanedioate carboxy-lyase (L-lysine-forming) | H+ + meso-2,6-Diaminopimelate → CO2 + L-Lysine | cytosol | 4.1.1.20 | - | -
rxn07441_c0: LL-2,6-diaminoheptanedioate:2-oxoglutarate aminotransferase | 2-Oxoglutarate + LL-2,6-Diaminopimelate → H2O + L-Glutamate + H+ + tetrahydrodipicolinate | cytosol | 2.6.1.83 | - | -
rxn02929_c0: 2,3,4,5-Tetrahydrodipicolinate:NADP+ oxidoreductase | NADP + tetrahydrodipicolinate ⇌ NADPH + H+ + Dihydrodipicolinate | cytosol | 1.3.1.26 | - | -
rxn00337_c0: ATP:L-aspartate 4-phosphotransferase | ATP + L-Aspartate ⇌ ADP + 4-Phospho-L-aspartate | cytosol | 2.7.2.4 | - | -
rxn01643_c0: L-Aspartate-4-semialdehyde:NADP+ oxidoreductase (phosphorylating) | NADPH + H+ + 4-Phospho-L-aspartate → NADP + Phosphate + L-Aspartate4-semialdehyde | cytosol | 1.2.1.11 | - | -
rxn03012_c0: rxn03012 | L-2-Amino-6-oxopimelate → H2O + H+ + tetrahydrodipicolinate | cytosol | 3.5.99.- | - | -